Pathway figure: Schematic of the underlying mechanism of PEDF-induced lung cancer cell apoptosis
Paper: Pigment Epithelial-derived Factor (PEDF)-triggered Lung Cancer Cell Apoptosis Relies on p53 Protein-driven Fas Ligand (Fas-L) Up-regulation and Fas Protein Cell Surface Translocation. Lei Li, et al. J Biol Chem. 2014 Oct 31;289(44):30785-30799. PMC4215255, F11
Candidate Homo sapiens genes, from OCR of the figure and alias matching: FASLG, TP53, TP63, TP73, PTPN13, SERPINF1, FAS, FASN

Caption: Schematic of the underlying mechanism of PEDF-induced lung cancer cell apoptosis. In the presence of PEDF, PPARγ is up-regulated, and then p53 is activated. The activation of p53, on one hand, up-regulates Fas-L expression. One the other hand, the activation of p53 down-regulates FAP-1 expression and the interaction between FAP-1 and Fas. The FAP-1-free Fas transports onto the cytoplasmic membrane and binds with the increased Fas-L, which activates caspase 8 and, therefore, induces cell apoptosis. In addition, the activation of p53 might also initiate the mitochondrial apoptotic pathway, promote the cleavage of caspase 9, and, finally, trigger cell apoptosis.
